Target: DCST1
Organism: Homo sapiens
Identifier: Q5T197
Protein name: E3 ubiquitin-protein ligase DCST1

Regulation collected from pathway and interaction resources:
BIRC6+RPS27A complex activates DCST1 [SIGNOR; PMID 34199813]
BIRC6+UBA52 complex activates DCST1 [SIGNOR; PMID 34199813]
BIRC6+UBB complex activates DCST1 [SIGNOR; PMID 34199813]
BIRC6+UBC complex activates DCST1 [SIGNOR; PMID 34199813]
RPS27A+UBE2A complex activates DCST1 [SIGNOR; PMID 34199813]
RPS27A+UBE2B complex activates DCST1 [SIGNOR; PMID 34199813]
RPS27A+UBE2C complex activates DCST1 [SIGNOR; PMID 34199813]
RPS27A+UBE2D1 complex activates DCST1 [SIGNOR; PMID 34199813]
RPS27A+UBE2D2 complex activates DCST1 [SIGNOR; PMID 34199813]
RPS27A+UBE2D3 complex activates DCST1 [SIGNOR; PMID 34199813]
RPS27A+UBE2D4 complex activates DCST1 [SIGNOR; PMID 34199813]
RPS27A+UBE2E1 complex activates DCST1 [SIGNOR; PMID 34199813]
RPS27A+UBE2E2 complex activates DCST1 [SIGNOR; PMID 34199813]
RPS27A+UBE2E3 complex activates DCST1 [SIGNOR; PMID 34199813]
RPS27A+UBE2G1 complex activates DCST1 [SIGNOR; PMID 34199813]
RPS27A+UBE2G2 complex activates DCST1 [SIGNOR; PMID 34199813]
RPS27A+UBE2H complex activates DCST1 [SIGNOR; PMID 34199813]
RPS27A+UBE2I complex activates DCST1 [SIGNOR; PMID 34199813]
RPS27A+UBE2J1 complex activates DCST1 [SIGNOR; PMID 34199813]
RPS27A+UBE2J2 complex activates DCST1 [SIGNOR; PMID 34199813]
RPS27A+UBE2K complex activates DCST1 [SIGNOR; PMID 34199813]
RPS27A+UBE2L3 complex activates DCST1 [SIGNOR; PMID 34199813]
RPS27A+UBE2L5 complex activates DCST1 [SIGNOR; PMID 34199813]
RPS27A+UBE2L6 complex activates DCST1 [SIGNOR; PMID 34199813]
RPS27A+UBE2M complex activates DCST1 [SIGNOR; PMID 34199813]
RPS27A+UBE2N complex activates DCST1 [SIGNOR; PMID 34199813]
RPS27A+UBE2NL complex activates DCST1 [SIGNOR; PMID 34199813]
RPS27A+UBE2Q1 complex activates DCST1 [SIGNOR; PMID 34199813]
RPS27A+UBE2Q2 complex activates DCST1 [SIGNOR; PMID 34199813]
RPS27A+UBE2R2 complex activates DCST1 [SIGNOR; PMID 34199813]
RPS27A+UBE2S complex activates DCST1 [SIGNOR; PMID 34199813]
RPS27A+UBE2T complex activates DCST1 [SIGNOR; PMID 34199813]
RPS27A+UBE2U complex activates DCST1 [SIGNOR; PMID 34199813]
RPS27A+UBE2V1 complex activates DCST1 [SIGNOR; PMID 34199813]
RPS27A+UBE2V2 complex activates DCST1 [SIGNOR; PMID 34199813]
RPS27A+UBE2W complex activates DCST1 [SIGNOR; PMID 34199813]
RPS27A+UBE2Z complex activates DCST1 [SIGNOR; PMID 34199813]
UBA52+UBE2A complex activates DCST1 [SIGNOR; PMID 34199813]
UBA52+UBE2B complex activates DCST1 [SIGNOR; PMID 34199813]
UBA52+UBE2C complex activates DCST1 [SIGNOR; PMID 34199813]
UBA52+UBE2D1 complex activates DCST1 [SIGNOR; PMID 34199813]
UBA52+UBE2D2 complex activates DCST1 [SIGNOR; PMID 34199813]
UBA52+UBE2D3 complex activates DCST1 [SIGNOR; PMID 34199813]
UBA52+UBE2D4 complex activates DCST1 [SIGNOR; PMID 34199813]
UBA52+UBE2E1 complex activates DCST1 [SIGNOR; PMID 34199813]
UBA52+UBE2E2 complex activates DCST1 [SIGNOR; PMID 34199813]
UBA52+UBE2E3 complex activates DCST1 [SIGNOR; PMID 34199813]
UBA52+UBE2G1 complex activates DCST1 [SIGNOR; PMID 34199813]
UBA52+UBE2G2 complex activates DCST1 [SIGNOR; PMID 34199813]
UBA52+UBE2H complex activates DCST1 [SIGNOR; PMID 34199813]
UBA52+UBE2I complex activates DCST1 [SIGNOR; PMID 34199813]
UBA52+UBE2J1 complex activates DCST1 [SIGNOR; PMID 34199813]
UBA52+UBE2J2 complex activates DCST1 [SIGNOR; PMID 34199813]
UBA52+UBE2K complex activates DCST1 [SIGNOR; PMID 34199813]
UBA52+UBE2L3 complex activates DCST1 [SIGNOR; PMID 34199813]
UBA52+UBE2L5 complex activates DCST1 [SIGNOR; PMID 34199813]
UBA52+UBE2L6 complex activates DCST1 [SIGNOR; PMID 34199813]
UBA52+UBE2M complex activates DCST1 [SIGNOR; PMID 34199813]
UBA52+UBE2N complex activates DCST1 [SIGNOR; PMID 34199813]
UBA52+UBE2NL complex activates DCST1 [SIGNOR; PMID 34199813]
UBA52+UBE2Q1 complex activates DCST1 [SIGNOR; PMID 34199813]
UBA52+UBE2Q2 complex activates DCST1 [SIGNOR; PMID 34199813]
UBA52+UBE2R2 complex activates DCST1 [SIGNOR; PMID 34199813]
UBA52+UBE2S complex activates DCST1 [SIGNOR; PMID 34199813]
UBA52+UBE2T complex activates DCST1 [SIGNOR; PMID 34199813]
UBA52+UBE2U complex activates DCST1 [SIGNOR; PMID 34199813]
UBA52+UBE2V1 complex activates DCST1 [SIGNOR; PMID 34199813]
UBA52+UBE2V2 complex activates DCST1 [SIGNOR; PMID 34199813]
UBA52+UBE2W complex activates DCST1 [SIGNOR; PMID 34199813]
UBA52+UBE2Z complex activates DCST1 [SIGNOR; PMID 34199813]
UBB+UBE2A complex activates DCST1 [SIGNOR; PMID 34199813]
UBB+UBE2B complex activates DCST1 [SIGNOR; PMID 34199813]
UBB+UBE2C complex activates DCST1 [SIGNOR; PMID 34199813]
UBB+UBE2D1 complex activates DCST1 [SIGNOR; PMID 34199813]
UBB+UBE2D2 complex activates DCST1 [SIGNOR; PMID 34199813]
UBB+UBE2D3 complex activates DCST1 [SIGNOR; PMID 34199813]
UBB+UBE2D4 complex activates DCST1 [SIGNOR; PMID 34199813]
UBB+UBE2E1 complex activates DCST1 [SIGNOR; PMID 34199813]
UBB+UBE2E2 complex activates DCST1 [SIGNOR; PMID 34199813]
UBB+UBE2E3 complex activates DCST1 [SIGNOR; PMID 34199813]
UBB+UBE2G1 complex activates DCST1 [SIGNOR; PMID 34199813]
UBB+UBE2G2 complex activates DCST1 [SIGNOR; PMID 34199813]
UBB+UBE2H complex activates DCST1 [SIGNOR; PMID 34199813]
UBB+UBE2I complex activates DCST1 [SIGNOR; PMID 34199813]
UBB+UBE2J1 complex activates DCST1 [SIGNOR; PMID 34199813]
UBB+UBE2J2 complex activates DCST1 [SIGNOR; PMID 34199813]
UBB+UBE2K complex activates DCST1 [SIGNOR; PMID 34199813]
UBB+UBE2L3 complex activates DCST1 [SIGNOR; PMID 34199813]
UBB+UBE2L5 complex activates DCST1 [SIGNOR; PMID 34199813]
UBB+UBE2L6 complex activates DCST1 [SIGNOR; PMID 34199813]
UBB+UBE2M complex activates DCST1 [SIGNOR; PMID 34199813]
UBB+UBE2N complex activates DCST1 [SIGNOR; PMID 34199813]
UBB+UBE2NL complex activates DCST1 [SIGNOR; PMID 34199813]
UBB+UBE2Q1 complex activates DCST1 [SIGNOR; PMID 34199813]
UBB+UBE2Q2 complex activates DCST1 [SIGNOR; PMID 34199813]
UBB+UBE2R2 complex activates DCST1 [SIGNOR; PMID 34199813]
UBB+UBE2S complex activates DCST1 [SIGNOR; PMID 34199813]
UBB+UBE2T complex activates DCST1 [SIGNOR; PMID 34199813]
UBB+UBE2U complex activates DCST1 [SIGNOR; PMID 34199813]
UBB+UBE2V1 complex activates DCST1 [SIGNOR; PMID 34199813]
UBB+UBE2V2 complex activates DCST1 [SIGNOR; PMID 34199813]
UBB+UBE2W complex activates DCST1 [SIGNOR; PMID 34199813]
UBB+UBE2Z complex activates DCST1 [SIGNOR; PMID 34199813]
UBC+UBE2A complex activates DCST1 [SIGNOR; PMID 34199813]
UBC+UBE2B complex activates DCST1 [SIGNOR; PMID 34199813]
UBC+UBE2C complex activates DCST1 [SIGNOR; PMID 34199813]
UBC+UBE2D1 complex activates DCST1 [SIGNOR; PMID 34199813]
UBC+UBE2D2 complex activates DCST1 [SIGNOR; PMID 34199813]
UBC+UBE2D3 complex activates DCST1 [SIGNOR; PMID 34199813]
UBC+UBE2D4 complex activates DCST1 [SIGNOR; PMID 34199813]
UBC+UBE2E1 complex activates DCST1 [SIGNOR; PMID 34199813]
UBC+UBE2E2 complex activates DCST1 [SIGNOR; PMID 34199813]
UBC+UBE2E3 complex activates DCST1 [SIGNOR; PMID 34199813]
UBC+UBE2G1 complex activates DCST1 [SIGNOR; PMID 34199813]
UBC+UBE2G2 complex activates DCST1 [SIGNOR; PMID 34199813]
UBC+UBE2H complex activates DCST1 [SIGNOR; PMID 34199813]
UBC+UBE2I complex activates DCST1 [SIGNOR; PMID 34199813]
UBC+UBE2J1 complex activates DCST1 [SIGNOR; PMID 34199813]
UBC+UBE2J2 complex activates DCST1 [SIGNOR; PMID 34199813]
UBC+UBE2K complex activates DCST1 [SIGNOR; PMID 34199813]
UBC+UBE2L3 complex activates DCST1 [SIGNOR; PMID 34199813]
UBC+UBE2L5 complex activates DCST1 [SIGNOR; PMID 34199813]
UBC+UBE2L6 complex activates DCST1 [SIGNOR; PMID 34199813]
UBC+UBE2M complex activates DCST1 [SIGNOR; PMID 34199813]
UBC+UBE2N complex activates DCST1 [SIGNOR; PMID 34199813]
UBC+UBE2NL complex activates DCST1 [SIGNOR; PMID 34199813]
UBC+UBE2Q1 complex activates DCST1 [SIGNOR; PMID 34199813]
UBC+UBE2Q2 complex activates DCST1 [SIGNOR; PMID 34199813]
UBC+UBE2R2 complex activates DCST1 [SIGNOR; PMID 34199813]
UBC+UBE2S complex activates DCST1 [SIGNOR; PMID 34199813]
UBC+UBE2T complex activates DCST1 [SIGNOR; PMID 34199813]
UBC+UBE2U complex activates DCST1 [SIGNOR; PMID 34199813]
UBC+UBE2V1 complex activates DCST1 [SIGNOR; PMID 34199813]
UBC+UBE2V2 complex activates DCST1 [SIGNOR; PMID 34199813]
UBC+UBE2W complex activates DCST1 [SIGNOR; PMID 34199813]
UBC+UBE2Z complex activates DCST1 [SIGNOR; PMID 34199813]
AR (Androgen receptor) regulates transcription of DCST1 [HTRIdb; PMID 20610535]
FOXP3 (Forkhead box protein P3) regulates transcription of DCST1 [HTRIdb; PMID 20554955]

Intercellular roles and location: intracellular, plasma membrane, transmembrane